Sco-GEM: Carbon fixation pathways in prokaryotes
Organism: Streptomyces coelicolor A3(2)
1 reaction and 1 gene.
The model file names no subsystems; reactions are grouped by the subsystem or pathway that their identifiers have in BiGG, VMH, KEGG or MetaCyc, so a group may be only a fragment of its pathway.

1. succinyl CoA:L-malate CoA transferase (SUCOMALT), EC 2.8.3.22
   L-Malate + Succinyl-CoA <=> (S)-malyl-CoA + Succinate  (cytoplasm)
   Genes: G_SCO2032 [SCO2032]